Pathway figure: SAT-EVs–mediated regulation of ARDS via miR-26a-5p targeting the CHUK/NFKB signaling pathway
Paper: Delivery of miR-26a-5p by Subcutaneous Adipose Tissue-Derived Extracellular Vesicles Alleviates Acute Lung Injury in Mice Through CHUK/NF-κB Pathway. Yu Xie, et al. Int J Nanomedicine. 2025;20(NA). PMC12077418, F9
Automatic matches of the figure's words to Homo sapiens gene names (unchecked): TNF, IL6, NOS2, ISYNA1, IL1A, IL1B, SAT1, TLR1, TLR2, TLR3, TLR4, TLR5, TLR6, TLR7, TLR8, TLR9, TLR10, IRF6, CHUK, NFKB1, LINC00689

Caption: Schematic illustration of SAT-EVs–mediated regulation of ARDS via miR-26a-5p targeting the CHUK/NF-κB signaling pathway. SAT-EVs mitigate inflammation in ARDS by delivering miR-26a-5p to macrophages. miR-26a-5p targets CHUK, thereby inhibiting the phosphorylation of IκB-α and preventing NF-κB nuclear translocation. This pathway suppresses the expression of pro-inflammatory cytokines, including TNF-α, IL-1β, IL-6, and iNOS, ultimately alleviating the cytokine storm and attenuating ARDS-related lung injury
